Ase1/PRC1/MAP65 family protein
KEGG ortholog K16732
Symbol: PRC1, ASE1, MAP65

Functional classification:
* KEGG Orthology (KO) > Brite Hierarchies > Protein families: genetic information processing > Chromosome and associated proteins
* KEGG Orthology (KO) > Brite Hierarchies > Protein families: signaling and cellular processes > Cytoskeleton proteins
* Chromosome and associated proteins > Eukaryotic type > Centrosome formation proteins > Centrosome duplication proteins > Other centrosome duplication proteins
* Cytoskeleton proteins > Eukaryotic cytoskeleton proteins > Microtubules > Tubulin-binding proteins > Microtubule-associated proteins (MAPs)

Genes in model organisms:
* Homo sapiens (human): PRC1
* Mus musculus (house mouse): Prc1
* Drosophila melanogaster (fruit fly): feo, sofe
* Caenorhabditis elegans (nematode): spd-1
* Saccharomyces cerevisiae (budding yeast): ASE1
* Arabidopsis thaliana (thale cress): MAP65-7, MAP65-8, ATMAP65-6, MAP65-5, MAP65-4, MAP65-2, PLE, MAP65-1, MAP65-9
* Rattus norvegicus (rat): Prc1
* Danio rerio (zebrafish): prc1a, prc1b, prc2
* Schizosaccharomyces pombe (fission yeast): ase1
* Oryza sativa japonica (Japanese rice): 4324106, 4328154, 4330548, 4332190, 4333924, 4338772, 4339545, 4340849, 4341510, 4346130, 4347221

References:
* Kurasawa Y et al. Essential roles of KIF4 and its binding partner PRC1 in organized central spindle midzone formation. EMBO J 23:3237-48 (2004) doi:10.1038/sj.emboj.7600347
* Verni F et al. Feo, the Drosophila homolog of PRC1, is required for central-spindle formation and cytokinesis. Curr Biol 14:1569-75 (2004) doi:10.1016/j.cub.2004.08.054
* Pellman D et al. Two microtubule-associated proteins required for anaphase spindle movement in Saccharomyces cerevisiae. J Cell Biol 130:1373-85 (1995) PMID:7559759
